Thoc1 (MGI:MGI:1919668)
GO-CAM causal activity model. Organism: Mus musculus.

Annotated activities:
- Thoc1 acts causally upstream of or within regulation of apoptotic process [automatically integrated combinatorial: PMID 12819136]
- Thoc1 acts causally upstream of or within apoptotic process [automatically integrated combinatorial: PMID 12819136]
- Thoc1 has protein binding; input Thoc2 [physical interaction: PMID 24315442]